Relations of Homo sapiens DAZAP2P1 in Comparative Toxicogenomics Database, through Pathway Commons

DAZAP2P1 is affected by aristolochic acid A [PMID 33212167].